Pathway figure: Plasmacytoid dendritic cells and type I IFN: 50 years of convergent history
Paper: Plasmacytoid dendritic cells and type I IFN: 50 years of convergent history. Patricia Fitzgerald-Bocarsly, et al. Cytokine Growth Factor Rev. ;19(1):3-19. PMC2277216, Figure 1
Text mining of the figure suggests these Homo sapiens genes: TLR9, TLR7, IRAK4, MYD88, IRF7, IRF5, IRF3, IRF8

Caption: pDC have been demonstrated to respond to viral RNA and DNA through a unique molecular complex known as the “cytoplasmic transductional-transcriptional processor” (CTTP) (86). Virus enters the cell either by endocytosis or, potentially, direct fusion with the cell membrane. It is uncoated in the acidic endosome and the viral DNA or RNA interacts with TLR9 or TLR7, respectively. Intracellular signaling occurs through the CTTP, which can contain either IRF-5 or IRF-7. IRAK4 phosphorylates IRAK-1, which in turn is responsible for IRF-7 phosphorylation. IRF-7 is required for the transcription of IFNA genes, while IRF-5 is involved in transcription of inflammatory cytokines. Recent evidence, however, suggests that IRF-5 is also required for IFN-α production. IRF-8 is also expressed in pDC, but its function in IFN induction is not known. Viruses that enter the cytoplasm and replicate may induce IFN-α through TLR7/9-independent pathways (shown with question marks); alternatively, viral RNA or DNA may enter the endosome through autophagy (not shown in figure), thus entering the TLR7/9 pathway.
